Organism: Homo sapiens
Source: miRTarBase
Content: experimentally tested microRNA to target interactions; genes are those of the organism named

Weak evidence from HITS-CLIP, PMID 19536157 (1):
DCTPP1

Weak evidence from HITS-CLIP, PMID 23313552 (4):
P4HB, SCD, ACVR1, CHCHD4

Weak evidence from HITS-CLIP, PMID 23824327 (8):
- C11orf87 (chromosome 11 open reading frame 87)
- C1orf115 (chromosome 1 open reading frame 115)
- CDC14B (cell division cycle 14B)
- IPO9 (importin 9)
- MYRF (myelin regulatory factor)
- NDST1 (N-deacetylase and N-sulfotransferase 1)
- SLC35E2A (solute carrier family 35 member E2A (pseudogene))
- STX1B (syntaxin 1B)

Weak evidence from HITS-CLIP, PMID 24906430 (1):
- APBB2 (amyloid beta precursor protein binding family B member 2)

Weak evidence from HITS-CLIP, PMID 27418678 (2):
- CELF4 (CUGBP Elav-like family member 4)
- IGDCC3 (immunoglobulin superfamily DCC subclass member 3)

Weak evidence from HITS-CLIP, PMID 28735896 (1):
DPY19L3

Weak evidence from PAR-CLIP, PMID 20371350 (2):
WTAP TGFBR3

Weak evidence from PAR-CLIP, PMID 21572407 (4):
AKT1, H2AZ1, PRKAA1, RAP1B

Weak evidence from PAR-CLIP, PMID 22012620 (6):
DDX6, SOD2, CYP20A1, ARGFX, SPA17, CLPP

Weak evidence from PAR-CLIP, PMID 23446348 (2):
- CRTC1 (CREB regulated transcription coactivator 1)
- VPS37B (VPS37B subunit of ESCRT-I)

Weak evidence from PAR-CLIP, PMID 23592263 (5):
- ARMH3 (armadillo like helical domain containing 3)
- REST (RE1 silencing transcription factor)
- SECISBP2L (SECIS binding protein 2 like)
- TMEM239 (transmembrane protein 239)
- ZNF609 (zinc finger protein 609)

Weak evidence from PAR-CLIP, PMID 26701625 (3):
CEP170B, PABPN1, YY1

Weak evidence from PAR-CLIP, PMID 27292025 (8):
ARFGEF1, RBM43, RDH11, SLC38A9, THOC5, TMEM184B, TMEM65, TRNP1

microRNA: hsa-miR-4638-3p
